Text mining of the figure suggests these Homo sapiens genes: PIR, IRS1, PTEN, PI3

Caption: (A) Module 1: Receptor level processes including receptor activation, internalization and recycling. (B) Module 2: Post receptor signaling processes resulting in the activation of AKT. Notice the negative feedback due to serine (S) phosphorylation of IRS1 that inhibits the tyrosine (Y) phosphorylation of IRS1. PTEN and SHIP act as negative regulators of PIP3. PTP acts as a negative regulator of molecules belonging to both modules, namely active IR and tyrosine phosphorylated IRS1. Active AKT inhibits PTP and sets up a double negative feedback loop.
Paper: Quantitative Analysis of Robustness of Dynamic Response and Signal Transfer in Insulin mediated PI3K/AKT Pathway. Shibin Mathew, et al. Comput Chem Eng. ;71:715-727. PMC4261235, F1
Pathway figure: Quantitative Analysis of Robustness of Dynamic Response and Signal Transfer in Insulin mediated PI3K/AKT Pathway
